Organism: Prochlorococcus marinus (strain MIT 9301)

Sub-pathway: 1-deoxy-D-xylulose 5-phosphate from D-glyceraldehyde 3-phosphate and pyruvate
Step 1 of 1: 1-deoxy-D-xylulose-5-phosphate synthase, gene dxs (P9301_09521), UniProt A3PCV0, EC 2.2.1.7
  D-glyceraldehyde 3-phosphate + pyruvate + H(+) = 1-deoxy-D-xylulose 5-phosphate + CO2 [RHEA:12605]
  Cofactors: Mg(2+), thiamine diphosphate
  Evidence for the pathway: by sequence model

Pathway: 1-deoxy-D-xylulose 5-phosphate biosynthesis (metabolic intermediate biosynthesis) in Prochlorococcus marinus (strain MIT 9301).
